Cold shock-like protein CspF (cspF, b1558, UniProt P0A976)

Organism: Escherichia coli K-12 MG1655
General function: transcription, DNA-templated

Gene Ontology:
Function: cytoplasm; DNA binding; regulation of transcription, DNA-templated; transcription, DNA-templated